Pathway: coenzyme A biosynthesis
Organism: Leptospira biflexa serovar Patoc (strain Patoc 1 / ATCC 23582 / Paris)

Class: Cofactor biosynthesis

Sub-pathway: CoA from (R)-pantothenate
Step 4 of 5: Phosphopantetheine adenylyltransferase, gene coaD (LEPBI_I0086), UniProt B0SJR1, EC 2.7.7.3
  (R)-4'-phosphopantetheine + ATP + H(+) = 3'-dephospho-CoA + diphosphate [RHEA:19801]
  Cofactors: Mg(2+)
  Location: Cytoplasm
  Evidence for the pathway: by sequence model
